Gene list: ZENTELLA_GA_3H_UP
Species: Arabidopsis thaliana
Database: PlantGSEA
Description: Up-GA-Responsive Genes 3h in the atGenExpress Dataset (Table S2 PubmedID:17933900)

Bioactive gibberellins (GAs) are phytohormones that regulate growth and development throughout the life cycle of plants. DELLA proteins are conserved growth repressors that modulate all aspects of GA responses. These GA-signaling repressors are nuclear localized and likely function as transcriptional regulators. Recent studies demonstrated that GA, upon binding to its receptor, derepresses its signaling pathway by binding directly to DELLA proteins and targeting them for rapid degraDation via the ubiquitin-proteasome pathway. Therefore, eluciDating the signaling events immediately downstream of DELLA is key to our understanding of how GA controls plant development. Two sets of microarray studies followed by quantitative RT-PCR analysis allowed us to identify 14 early GA-responsive genes that are also early DELLA-responsive in Arabidopsis thaliana seedlings. Chromatin immunoprecipitation provided evidence for in vivo association of DELLA with promoters of eight of these putative DELLA target genes. Expression of all 14 genes was downregulated by GA and upregulated by DELLA. Our study reveals that DELLA proteins play two important roles in GA signaling: (1) they help establish GA homeostasis by direct feedback regulation on the expression of GA biosynthetic and GA receptor genes, and (2) they promote the expression of downstream negative components that are putative transcription factors/regulators or ubiquitin E2/E3 enzymes. In addition, one of the putative DELLA targets, XERICO, promotes accumulation of abscisic acid (ABA) that antagonizes GA effects. Therefore, DELLA may restrict GA-promoted processes by modulating both GA and ABA pathways
Authors: Liming Lai and Xijin Ge
Collection: Literature

Genes (51):
ADS4, AFP2, ANNAT4, ARF19, AT1G05700, AT1G06360, AT1G12990, AT1G23850, AT1G78170, AT2G07696, AT2G22200, AT2G38640, AT3G01410, AT3G07320, AT3G51660, AT4G08430, AT5G37790, AT5G45670, AT5G49100, AT5G50900, AT5G52430, AT5G54970, AtHB23, BGAL4, CAD5,
CCR3, CMPG1, cox2, CYP707A3, CYP78A5, ECA1, ECA4, F8H, FLA9, GA2OX2, GAI, GH3.3, HB5, KCS4, LSH6, MSS3, MYB7, PSK4, RGA1, RGL1, RTM2, SOT16, TCP15, TCP9, XTH8,
ZFP5
